phorbol-12,13-didecanoate
organism not stated, Comparative Toxicogenomics Database, MeSH C008876

Phorbol-12,13-didecanoate results in increased activity of protein:
- TRPV4 (PMID 19075100)

Interactions in context:
- phorbol-12,13-didecanoate binds to and results in increased activity of TRPV4 protein (PMID 19029406)
